MNXR96052: L-alanine/L-asparagine Na-dependent exchange (Asn-L in)

Reaction: L-alanine (MNXM1105732) [side 1] + L-asparagine (MNXM1107821) [side 2] + Na(+) (MNXM27) [side 2] = L-alanine (MNXM1105732) [side 2] + L-asparagine (MNXM1107821) [side 1] + Na(+) (MNXM27) [side 1]
Mass and charge balanced. Transport between compartments.
Compounds:
- L-alanine (MNXM1105732; chebi:57972), C3H7NO2, charge 0, SMILES C[C@H]([NH3+])C(=O)[O-]
- L-asparagine (MNXM1107821; chebi:58048), C4H8N2O3, charge 0, SMILES NC(=O)C[C@H]([NH3+])C(=O)[O-]
- Na(+) (MNXM27; chebi:29101), Na, charge 1, SMILES [Na+]

The same reaction in each source database:
- BiGG ASNALANaEx (L-alanine/L-asparagine Na-dependent exchange (Asn-L in)): L-Asparagine [cytosol] + Sodium [cytosol] + L-Alanine [extracellular] = L-Alanine [cytosol] + L-Asparagine [extracellular] + Sodium [extracellular]
- VMH ASNALANaEx: Sodium [extracellular] + L-alanine [cytosol] + L-asparagine [extracellular] => Sodium [cytosol] + L-alanine [extracellular] + L-asparagine [cytosol]
